Starch
Rattus norvegicus, Comparative Toxicogenomics Database, MeSH D013213

Interactions in context:
- Starch analog inhibits the reaction [Rapeseed Oil metabolite results in decreased expression of ACTN1 mRNA] (PMID 27363782)
- Starch analog inhibits the reaction [Rapeseed Oil metabolite results in decreased expression of ADCY6 mRNA] (PMID 27363782)
- Starch analog inhibits the reaction [Rapeseed Oil metabolite results in increased expression of ALOX15 mRNA] (PMID 27363782)
- Starch analog inhibits the reaction [Rapeseed Oil metabolite results in decreased expression of AP1B1 mRNA] (PMID 27363782)
- Starch analog inhibits the reaction [Rapeseed Oil metabolite results in decreased expression of CCND1 mRNA] (PMID 27363782)
- Starch analog inhibits the reaction [Rapeseed Oil metabolite results in decreased expression of CREB3L2 mRNA] (PMID 27363782)
- Starch analog inhibits the reaction [Rapeseed Oil metabolite results in decreased expression of CSF1R mRNA] (PMID 27363782)
- Starch analog inhibits the reaction [Rapeseed Oil metabolite results in decreased expression of EHD3 mRNA] (PMID 27363782)
- Starch analog inhibits the reaction [Rapeseed Oil metabolite results in decreased expression of EZR mRNA] (PMID 27363782)
- Starch analog inhibits the reaction [Rapeseed Oil metabolite results in decreased expression of GADD45B mRNA] (PMID 27363782)
- Starch analog inhibits the reaction [Rapeseed Oil metabolite results in decreased expression of IGFBP1 mRNA] (PMID 27363782)
- Starch analog inhibits the reaction [Rapeseed Oil metabolite results in decreased expression of INSIG1 mRNA] (PMID 27363782)
- Starch analog inhibits the reaction [Rapeseed Oil metabolite results in decreased expression of ITGA4 mRNA] (PMID 27363782)
- Starch analog inhibits the reaction [Rapeseed Oil metabolite results in decreased expression of LIFR mRNA] (PMID 27363782)
- Starch analog inhibits the reaction [Rapeseed Oil metabolite results in decreased expression of MAP4K1 mRNA] (PMID 27363782)
- Starch analog inhibits the reaction [Rapeseed Oil metabolite results in decreased expression of PLCG2 mRNA] (PMID 27363782)
- Starch analog inhibits the reaction [Rapeseed Oil metabolite results in increased expression of RT1-CE16 mRNA] (PMID 27363782)
- Starch analog inhibits the reaction [Rapeseed Oil metabolite results in increased expression of SGK1 mRNA] (PMID 27363782)
- Starch analog inhibits the reaction [Rapeseed Oil metabolite results in increased expression of SOCS2 mRNA] (PMID 27363782)
- Starch analog inhibits the reaction [Rapeseed Oil metabolite results in increased expression of SREBF1 mRNA] (PMID 27363782)
